Type: peptide

Targets:
- δ receptor [Oprd1] (agonist, full agonist; pIC50 7.4; mouse; PMID 8393575)
- κ receptor [Oprk1] (agonist, full agonist; pKi 6.0; rat; PMID 8234341)
- μ receptor [Oprm1] (agonist, full agonist; pKi 9.2; rat; PMID 8114680)

Ligand: [Met]enkephalin